(1-hexyl-1H-indol-3-yl)-1-naphthalenylmethanone
Mus musculus, Comparative Toxicogenomics Database, MeSH C569193

(1-hexyl-1H-indol-3-yl)-1-naphthalenylmethanone results in decreased activity of protein:
- Cyp1a1 (PMID 25374372)
